skr-21, Protein SKR-21 (Caenorhabditis elegans)

Lipid-related gene in the LIPID MAPS Proteome Database (LMP008342). Gene ID 181447. UniProt Q21367.

Synonyms: CELE_K08H2.1